A compound

[Properties]
  Sequence: Tyr Ser Thr Cys Asp Phe Ile Met (Thioester bridge: 4-8)
  Type: Peptide
  Organism: Staphylococcus aureus [SAUF:X998_2012] [SAUR:SABB_06255]

[Pathways]
  Two-component system (map02020)
  Quorum sensing (map02024)

This compound is AIP-1.
KEGG compound C21220

[Cross-references]
  PubChem: 316933501
